NR3C2 (nuclear receptor subfamily 3, group C, member 2)
Signalling relations curated in SPIKE. Organism: Homo sapiens.

Upstream: CREB1 activates (+) NR3C2 by transcription regulation. CREB1 TF target genes [Sherman 2010, PMID 20864035]
Interacts with: HSPA4 (IP) [PMID 16713569]